Source: MetaCyc pathway diagram

Processes:
1. salvigenin => 8-hydroxy-salvigenin
2. O2 + 2-oxoglutarate + 8-hydroxy-salvigenin => succinate + CO2 + formaldehyde + pilosin
   catalysed by: gardenin B 7-O-demethylase / 8-hydroxy-salvigenin 7-O-demethylase
3. pilosin + SAM => H+ + SAH + nevadensin
   catalysed by: phenylpropanoid and flavonoid O-methyltransferase; flavonoid 8-O-methyltransferase
4. SAM + 8-hydroxy-salvigenin => SAH + gardenin B + H+
   catalysed by: flavonoid 8-O-methyltransferase
5. gardenin B + O2 + 2-oxoglutarate => nevadensin + formaldehyde + CO2 + succinate
   catalysed by: gardenin B 7-O-demethylase / 8-hydroxy-salvigenin 7-O-demethylase

The pathway described above is: nevadensin biosynthesis

Identifier: PWY-7298
